LINC02210-CRHR1 (Homo sapiens): relations recorded in Comparative Toxicogenomics Database

LINC02210-CRHR1 is affected by acrylamide [PMID 32763439]; aflatoxin B1 [PMID 30157460]; benzo[a]pyrene [PMID 30157460]; benzo[e]pyrene [PMID 30157460]; methapyrilene [PMID 30157460]; rotenone [PMID 29955902].